Source: MetaCyc pathway diagram

Processes:
1. H+ [outer membrane-bounded periplasmic space] + trimethylamine N-oxide [outer membrane-bounded periplasmic space] + MQH2 [plasma membrane] => trimethylamine [outer membrane-bounded periplasmic space] + MQ [plasma membrane] + H2O [outer membrane-bounded periplasmic space]
   catalysed by: TorCA (TorC, TorA)
2. 2 H+ + formate [outer membrane-bounded periplasmic space] + MQ [plasma membrane] => MQH2 [plasma membrane] + CO2 [outer membrane-bounded periplasmic space] + H+ [outer membrane-bounded periplasmic space]
   catalysed by: FDH-O (FdoG, FdoI, FdoH); Fdh-N (FdnG, FdnH, FdnI) (needs or is activated by bis(guanylyl molybdopterin cofactor) [plasma membrane], a [4Fe-4S] iron-sulfur cluster [plasma membrane], ferroheme b [plasma membrane]) (inhibited by hydrogen cyanide [plasma membrane], azide [plasma membrane], p-hydroxymercuribenzoate [plasma membrane], iodoacetamide [plasma membrane], O2 [plasma membrane])

The pathway described above is: formate to trimethylamine N-oxide electron transfer

Identifier: PWY0-1355
